# Cpt1b, carnitine palmitoyltransferase 1b, muscle (Mus musculus)

Lipid-related gene in the LIPID MAPS Proteome Database (LMP000631). Gene ID 12895. UniProt Q924X2.

Synonyms: Cpt1; Cpt1-m; Cpti; Cpti-m; M-cpti
Alternate names: carnitine O-palmitoyltransferase 1, muscle isoform; muscle-type carnitine palmitoyltransferase I
Map Location: 15 E3 15 44.89 cM
EC Number: 2.3.1.21
Catalytic Activity: Palmitoyl-CoA + L-carnitine = CoA + L- palmitoylcarnitine.
Pathway: Lipid metabolism; fatty acid beta-oxidation.
Similarity: Belongs to the carnitine/choline acetyltransferase family. {ECO:0000305}.
Subcellular Location: Mitochondrion outer membrane {ECO:0000250}; Multi-pass membrane protein {ECO:0000250}.
KEGG pathways: Adipocytokine signaling pathway; AMPK signaling pathway; PPAR signaling pathway
GO function: carnitine O-palmitoyltransferase activity (TAS)
GO process: fatty acid beta-oxidation (IEA); long-chain fatty acid transport (TAS)
GO component: integral component of membrane (IEA); mitochondrial outer membrane (TAS); mitochondrion (IDA)
Domains: Acyltransferase ChoActase/COT/CPT